Transcription factor: ZIC2 (Zic family zinc finger 2)
Species: Homo sapiens
Database: HTRIdb
Content: experimentally verified transcription factor binding to human genes, grouped by technique and paper

Chromatin Immunoprecipitation, PMID 19340300 (1):
- CDKN2A (cyclin dependent kinase inhibitor 2A)
